HOXA11: pathway-derived functional interactions
Reactome functional interaction network. Organism: Homo sapiens.

HOXA11 acts on and is inhibited (-) by [activation, inhibition] FOXC1, FOXC2, ROBO2, SLIT2.
HOXA11 is acted on by [expression control] CTBP2, TCF12.
HOXA11 is functionally linked, without direction, to [same complex, shared input] EYA1, PAX2.
HOXA11 is functionally linked, without direction, to [same reaction] ITGA8, ITGB1, NPNT, SIX1, WNT11.